The FadL Outer Membrane Protein (FadL) Family (TC 1.B.9)

Transporter Classification Database family. Class 1: Channels/Pores; subclass 1.B: β-Barrel Porins. Superfamily: Outer Membrane Pore-forming Protein I (OMPP-I) Superfamily. 22 transport systems.

1.B.9.1.1  Fatty acid outer membrane porin. Gated by high affinity ligand (fatty acid) binding which causes conformational changes in the N-terminus that open up a channel for substrate diffusion (Lepore et al., 2011). May function in the transport of phenylpropanoids (resveratrol, naringenin and rutin) (Zhou et al. 2014).
  Example: FadL of E. coli [Gram-negative bacteria]
  Substrates: resveratrol, (S)-naringenin, rutin
  Protein: fadL (P10384) - Long-chain fatty acid transport protein - Escherichia coli (strain K12) - 1 TMS - Cell outer membrane / Multi-pass membrane protein
  Structures: 1T16, 1T1L, 2R4L, 2R4N, 2R4O, 2R4P, 2R88, 2R89, 2R8A, 3DWN, 3PF1, 3PGR, 3PGS, 3PGU
  PMIDs: 1987139, 9205837, 9278503, 16738553, 2840553, 16079137, 15178802
  Pfam: PF03349

1.B.9.1.2  FadL homologue (Bhat et al. 2011).
  Example: FadL homologue of Myxococcus xanthus [Proteobacteria]
  Protein: MXAN_RS34075 (Q1CWS0) - Putative outer membrane protein P1 - Myxococcus xanthus (strain DK 1622)

1.B.9.1.3  Putative porin of 441 aas
  Example: Porin of Candidatus Nitrospira defluvii [Nitrospira]
  Substrates: molecule
  Protein: D8PJ38 - Putative Porin - Candidatus Nitrospira defluvii

1.B.9.1.4  Outer membrane protein P1 of 459 aas
  Example: OmpP1 of Haemophilus influenzae [Proteobacteria]
  Substrates: molecule
  Protein: ompP1 (P43838) - Outer membrane protein P1 - Haemophilus influenzae (strain ATCC 51907 / DSM 11121 / KW20 / Rd) - 1 TMS - Cell outer membrane / Multi-pass membrane protein

1.B.9.1.5  Putative fatty acid-transporting porin of 434 aas, OmpP1, FadL, TodX. It has used to generate an effective vaccine against Bordetella bronchiseptica (Zhang et al. 2019).
  Example: OmpP1 of Bordetella bronchiseptica (Alcaligenes bronchisepticus)
  Substrates: fatty acid
  Protein: CAE32290.1 - Putative fatty acid transport system, membrane protein - Bordetella bronchiseptica RB50 - 1 TMS

1.B.9.1.6  Long alkane hydrocarbon chain (~C28) transporting outer membrane porin, FadL of 546 aas (Gregson et al. 2018).
  Example: FadL porin of the obligate marine hydrocarbon-degrading bacterium, Thalassolituus oleivorans MIL-1.
  Substrates: long-chain alkane
  Protein: M5E3I0 - Long-chain fatty acid transport protein - Thalassolituus oleivorans MIL-1 - 1 TMS

1.B.9.1.7  
  Protein: GAA4495407.1

1.B.9.2.1  Toluene/m-xylene outer membrane porin, XylN or FadL. May also transport medium-chain-length 3-hydroxyalkanoic acids (Yuan et al. 2008).
  Example: XylN of Pseudomonas putida [Gram-negative bacteria]
  Substrates: m-xylene, toluene
  Protein: O65943 - XylN - Pseudomonas putida - 1 TMS - Cell outer membrane / Multi-pass membrane protein
  PMIDs: 11673437
  Pfam: PF03349

1.B.9.2.2  The 14 TMS hydrocarbon porin, TodX. The x-ray structure is known (3BS0-A) (Hearn et al., 2008).BacteriaTodX of Pseudomonas putida (3BS0_A)
  Substrates: hydrocarbon
  Protein: Q9R9Z8 - Membrane protein (Outer membrane protein) (TodX protein) - Pseudomonas putida - Cell membrane
  PMIDs: 10333523, 16728956, 11160798
  Pfam: PF03349

1.B.9.2.3  The 14 TMS hydrocarbon porin, TbuX. The crystal structure is known. (3BRY_A) (Hearn et al., 2008). BacteriaTbuX of Ralstonia pickettii (3BRY_A)(Q9RBW8)
  Protein: Q9RBW8 - TbuX - Burkholderia pickettii (Ralstonia pickettii) (Pseudomonas pickettii) - Virion membrane / Single-pass type I membrane protein
  Structures: 3BRY
  PMIDs: 10671442
  Pfam: PF03349

1.B.9.2.4  Putative aromatic hydrocarbon degradation pathway porin, FadL homologue, with an N-terminal transmembrane α-helix and about 16 putative β-TMSs.
  Example: FadL homologue of Treponema succinifaciens [Spirochaetes]
  Substrates: arene
  Protein: TRESU_RS04265 (F2NY23) - Membrane protein involved in aromatic hydrocarbon degradation - Treponema succinifaciens (strain ATCC 33096 / DSM 2489 / 6091) - 1 TMS

1.B.9.3.1  Salicylate ester (methyl and ethyl salicylates)/hydrocarbon outer membrane porin, SalD (Jones et al. 2000).
  Example: SalD of Acinetobacter sp. strain ADPI [Gram-negative bacteria]
  Substrates: 3-methylsalicylic acid
  Protein: ACIAD_RS06595 (Q9RBI5) - SalD - Acinetobacter sp - 1 TMS - Cell outer membrane / Multi-pass membrane protein
  PMIDs: 10419955, 10715011, 11114944
  Pfam: PF03349

1.B.9.3.2  FadL homologue of 432 aas
  Example: FadL of Parachlamydia acanthamoebae [Chlamydiae]
  Substrates: molecule
  Protein: F8KY83 - Uncharacterized protein - Parachlamydia acanthamoebae (strain UV7) - 1 TMS

1.B.9.3.3  FadL homologue of 468 aas
  Example: FadL homologue of Leptospira interrogans [Spirochaetes]
  Substrates: molecule
  Protein: Q8F6Y8 - Fatty acid transport protein - Leptospira interrogans serogroup Icterohaemorrhagiae serovar Lai (strain 56601) - 1 TMS

1.B.9.4.1  Putative hemin receptor of 479 aas and ~20 β-strand
  Example: Hemin receptor of Riemerella anatipestifer [Proteobacteria]
  Substrates: hemin
  Protein: E4TBK6 - Hemin receptor - Riemerella anatipestifer (strain ATCC 11845 / DSM 15868 / JCM 9532 / NCTC 11014) - 1 TMS

1.B.9.4.2  Uncharacterized porin of 542 aas
  Example: UP of Prevotella oralis [Proteobacteria]
  Protein: E7RSN2 - Uncharacterized protein - Prevotella oralis ATCC 33269

1.B.9.4.3  Putative porin of 543 aas
  Example: Porin of Porphyromonas endodontalis [Bacteroidetes]
  Substrates: molecule
  Protein: C3JBH1 - Outer membrane protein transport protein, Ompp1/FadL/TodX family - Porphyromonas endodontalis ATCC 35406

1.B.9.4.4  Outer membrane protein transport protein (OmpP1/FadL/TodX family)
  Example: OmpP1 of Saprospira grandis [Bacteroidetes]
  Substrates: protein polypeptide chain
  Protein: J0XUX4 - Outer membrane protein transport protein (OMPP1/FadL/TodX) - Saprospira grandis DSM 2844 - 2 TMS

1.B.9.4.5  Membrane protein involved in aromatic hydrocarbon degradation of 481 aas
  Example: OM porin of Caldithrix abyssi [Caldithrix]
  Substrates: arene
  Protein: H1XWB7 - Membrane protein involved in aromatic hydrocarbon degradation - Caldithrix abyssi DSM 13497

1.B.9.4.6  Uncharacterized protein of 472 aas
  Example: UP of Ignavibacterium album [Ignavibacteriae]
  Protein: I0ALB8 - Uncharacterized protein - Ignavibacterium album (strain DSM 19864 / JCM 16511 / NBRC 101810 / Mat9-16) - 1 TMS

1.B.9.4.7  Porin protein involved in aromatic hydrocarbon degradation; putative hemin receptor of 479 aas
  Example: Putative porin of Pedobacter heparinus [Bacteroidetes]
  Substrates: arene
  Protein: C6Y1W8 - Membrane protein involved in aromatic hydrocarbon degradation - Pedobacter heparinus (strain ATCC 13125 / DSM 2366 / NCIB 9290) - 1 TMS

1.B.9.4.8  Uncharacterized membrane protein, predicted to be involved in aromatic hydrocarbon degradation; of 437 aas.
  Example: UP of planctomycete KSU-1 [Planctomycetes]
  Protein: I3IL38 - Uncharacterized protein - planctomycete KSU-1 - 1 TMS